Organism: Rhodopseudomonas palustris (strain BisB18)

Member: Acyl carrier protein, gene acpP (RPC_2301), UniProt Q215T1
  Location: Cytoplasm
  Function: Carrier of the growing fatty acid chain in fatty acid biosynthesis.
  Evidence for the pathway: by sequence model
Member: 3-hydroxydecanoyl-[acyl-carrier-protein] dehydratase, gene fabA (RPC_0349), UniProt Q21CG2, EC 4.2.1.59, 5.3.3.14
  a (3R)-hydroxyacyl-[ACP] = a (2E)-enoyl-[ACP] + H2O [RHEA:13097]
  (3R)-hydroxydecanoyl-[ACP] = (2E)-decenoyl-[ACP] + H2O [RHEA:41860]
  (2E)-decenoyl-[ACP] = (3Z)-decenoyl-[ACP] [RHEA:23568]
  Location: Cytoplasm
  Function: Necessary for the introduction of cis unsaturation into fatty acids. Catalyzes the dehydration of (3R)-3-hydroxydecanoyl-ACP to E-(2)-decenoyl-ACP and then its isomerization to Z-(3)-decenoyl-ACP. Can catalyze the dehydratase reaction for beta-hydroxyacyl-ACPs with saturated chain lengths up to 16:0, being most active on intermediate chain length.
  Evidence for the pathway: by sequence model

Pathway: fatty acid biosynthesis (lipid metabolism) in Rhodopseudomonas palustris (strain BisB18).
